MIBiG BGC0000367: gramicidin

Organism: Brevibacillus brevis NBRC 100599 (NCBI taxon 358681)
Biosynthetic class: NRPS, Type I
Locus: AP008955.1, positions 3011718-3073069
Annotation: completeness unknown, quality questionable.

Compounds
- gramicidin: C99H140N20O17, 1881.0705 Da; SMILES C[C@@H](C(=O)N[C@H](CC(C)C)C(=O)N[C@@H](C)C(=O)N[C@H](C(C)C)C(=O)N[C@@H](C(C)C)C(=O)N[C@@H](C(C)C)C(=O)N[C@@H](CC1=CNC2=CC=CC=C21)C(=O)N[C@H](CC(C)C)C(=O)N[C@@H](CC3=CNC4=CC=CC=C43)C(=O)N[C@H](CC(C)C)C(=O)N[C@@H](CC5=CNC6=CC=CC=C65)C(=O)N[C@H](CC(C)C)C(=O)N[C@@H](CC7=CNC8=CC=CC=C87)C(=O)NCCO)NC(=O)CNC(=O)[C@H](C(C)C)NC=O; bioactivity: antibacterial; database ids pubchem:16130140

Genes, in cluster order
- sdpI (BBR47_28840, BAH43861.1): immunity protein SdpI homolog
- BBR47_28850 (BAH43862.1): putative membrane-bound metalloprotease. predicted role: biosynthetic, additional; domains Abi
- BBR47_28860 (BAH43863.1): putative efflux system. predicted role: transport
- BBR47_28870 (BAH43864.1): putative efflux system. predicted role: transport
- lgrE (BBR47_28880, BAH43865.1): putative type II thioesterase. predicted role: biosynthetic, additional; domain order Thioesterase
- BBR47_28890 (BAH43866.1): conserved hypothetical protein
- BBR47_28900 (BAH43867.1): hypothetical membrane protein
- BBR47_28910 (BAH43868.1): probable ABC transporter ATP binding protein. predicted role: transport
- lgrA (BBR47_28920, BAH43869.1): linear pentadecapeptide gramicidin synthetase LgrA. predicted role: biosynthetic; domain order F - AMP-binding - PCP - Condensation_LCL - AMP-binding - PCP - Epimerization - TIGR01720
- lgrB (BBR47_28930, BAH43870.1): putative linear pentadecapeptide gramicidin synthetase LgrB. predicted role: biosynthetic; domain order NRPS-COM_Nterm - Condensation_DCL - AMP-binding - PCP - Condensation_LCL - AMP-binding - PCP - Epimerization - TIGR01720 - Condensation_DCL - AMP-binding - PCP - Condensation_LCL - AMP-binding - PCP - Epimerization - TIGR01720 - Condensation_DCL - AMP-binding - PCP - Condensation_LCL - AMP-binding - PCP - Epimerization - TIGR01720
- lgrC (BBR47_28940, BAH43871.1): truncated linear pentadecapeptide gramicidin synthetase LgrC. predicted role: biosynthetic; domain order NRPS-COM_Nterm - Condensation_DCL - AMP-binding - PCP - Condensation_LCL - AMP-binding - PCP - Epimerization - TIGR01720 - Condensation_DCL - AMP-binding - PCP - Condensation_LCL - AMP-binding - PCP - Epimerization - TIGR01720 - Condensation_DCL - AMP-binding - PCP - Condensation_LCL
- BBR47_28950 (BAH43872.1): putative integrase

References: PMID 23144389